Category: Cholinergic neurons
Organism: Homo sapiens
Source: PanglaoDB, cell type

Members (7):
- ACHE, ACLY, BRCA1, CHAT, SLC18A3, SLC5A7, TAC1